dimerization, AHR/ARNT leads to Increase, slincR expression
Key event relationship 2683, AOP-Wiki
Upstream event: dimerization, AHR/ARNT
Downstream event: Increase, slincR expression

Taxa (evidence): zebrafish (high), mouse (high), human (moderate)
Life stages: Embryo (high), Development (high)
Sex: Unspecific (high)

Part of:
- Aryl hydrocarbon receptor activation leading to early life stage mortality via sox9 repression induced impeded craniofacial development (AOP 455)
- Aryl hydrocarbon receptor activation leading to early life stage mortality via sox9 repression induced cardiovascular toxicity (AOP 456)

Description:
-
Dimerization of Ahr/ARNT take place when the ligand-activated Ahr translocates to the nucleus from the cytoplasm.
-
The Ahr/ARNT heterodimer can recognize aryl hydrocarbon response elements (AHREs), also known as xenobiotic response elements (XREs) or dioxin response elements (DREs), in the promoter region of downstream genes to regulate gene expression (Schmidt and Bradfield 1996). The target genes can either increase or decrease in their expression.
-
slincR expression significantly increases when zebrafish are exposed to TCDD, and the slincR promoter includes the core AHRE (5’-T/GCGTG-3’) in multiple locations (Garcia et al., 2017), suggesting that slincR is a direct downstream target of the Ahr/ARNT heterodimer.

Evidence collection:
Evidence gathered for this KER is primarily from two main studies, (Garcia et al., 2017) and (Garcia et al., 2018), that discovered and described slincR in zebrafish.

Biological plausibility:
-
Eight putative AHREs have been identified in the slincR promoter of the zebrafish gene (Garcia et al., 2017).
-
The potential orthologs of slincR in the mouse and human genomes also have conserved AHREs (Garcia et al., 2018).

Empirical evidence:
Empirical evidence and essentiality of KEup for KEdown to occur
-
Expression of slincR is significantly increased when zebrafish are exposed to TCDD (Garcia et al., 2017). TCDD is a strong Ahr activating ligand that causes the dimerization of Ahr and ARNT, and ARNT1 in zebrafish has been shown to be required for TCDD-induced toxicity (Prasch et al., 2006).
-
When AHR2-null zebrafish generated using CRISPR-Cas9 are exposed to TCDD, slincR expression at 48 hours post fertilization (hpf) is significantly lower than wildtype zebrafish exposed to TCDD (Garcia et al., 2017).
-
slincR expression is significantly induced upon exposure to several polycyclic aromatic hydrocarbons (PAHs), many of whom are Ahr activating chemicals (Garcia et al., 2018). The PAHs that induce slincR expression are retene, benzo[j]fluoranthene, benzo[k]fluoranthene, dibenzo[a,h]pyrene, dibenzo[a,i]pyrene, and benzo[b]fluoranthene.
-
TCDD-exposed embryonic mouse urogenital tissue samples showed significant increase in expression of the mouse slincR ortholog (2610035D17Rik) compared to the vehicle control, DMSO (Garcia et al., 2018).

Uncertainties and inconsistencies:
-
Certain PAHs, such as fluoranthene, phenanthrene, and 9-methylanthracene that significantly induce cyp1a greater than log2FC = 2, indicating that Ahr has been activated, do not induce slincR expression in zebrafish (Garcia et al., 2018).

Quantitative understanding:
- A TCDD dose-response experiment was conducted measuring gene expression changes of slincR and cyp1a (biomarker for Ahr activation) in 48 hpf zebrafish. While cyp1a expression was always higher than slincR, the expression of the two genes increased in parallel, with significant slincR expression being identified at and above 0.0625 ng/mL TCDD exposure concentration (Garcia et al., 2018).
-
slincR expression increases in parallel with cyp1a when zebrafish are also exposed individually to several PAHs. Data come from a study that created a gene co-expression network and found that cyp1a and slincR expression were highly correlated with each other across multiple PAH treatments (Shankar et al., 2021).

Taxonomic applicability:
-
Ahr activation (and thus, the dimerization of Ahr/ARNT) resulting in significant slincR induction of expression has only been investigated in zebrafish and mice (Garcia et al., 2017; Garcia et al., 2018).

References:
Garcia GR, Goodale BC, Wiley MW, La Du JK, Hendrix DA, Tanguay RL. 2017. In vivo characterization of an ahr-dependent long noncoding rna required for proper sox9b expression. Mol Pharmacol. 91(6):609-619.
Garcia GR, Shankar P, Dunham CL, Garcia A, La Du JK, Truong L, Tilton SC, Tanguay RL. 2018. Signaling events downstream of ahr activation that contribute to toxic responses: The functional role of an ahr-dependent long noncoding rna (slincr) using the zebrafish model. Environ Health Perspect. 126(11):117002.
Prasch AL, Tanguay RL, Mehta V, Heideman W, Peterson RE. 2006. Identification of zebrafish arnt1 homologs: 2,3,7,8-tetrachlorodibenzo-p-dioxin toxicity in the developing zebrafish requires arnt1. Mol Pharmacol. 69(3):776-787.
Schmidt JV, Bradfield CA. 1996. Ah receptor signaling pathways. Annu Rev Cell Dev Biol. 12:55-89.
Shankar P, McClure RS, Waters KM, Tanguay RL. 2021. Gene co-expression network analysis in zebrafish reveals chemical class specific modules. BMC Genomics. 22(1):658.